Fance mouse PMID:35671285
GO-CAM causal activity model. Organism: Mus musculus.
Gene products: Fance

Activities:
1. activity of Fance [PMID 35671285]
   occurs in: oocyte [PMID 35671285]
   is causally upstream of or within homeostasis of number of cells [PMID 35671285]
2. activity of Fance [PMID 35671285]
   occurs in: oocyte [PMID 35671285]
   is causally upstream of or within gene expression [PMID 35671285]
3. activity of Fance [PMID 35671285]
   is causally upstream of or within meiotic prophase I [PMID 35671285]
4. activity of Fance [PMID 35671285]
   is causally upstream of or within ovarian follicle development [PMID 35671285]